Hexahydro-1,3,5-trinitro-1,3,5-triazine: biotransformation pathway (enviPath, EAWAG-BBD)

Hexahydro-1,3,5-trinitro-1,3,5-triazine, commonly known as RDX (Royal Demolition eXplosive), is a reduced symmetrical triazine ring compound rendered explosively unstable by the three N-nitro substituents. RDX is a synthetic product that does not occur naturally in the environment. RDX is also known as cyclonite and hexagen. RDX can enter the environment through the manufacturing process or improper handling and disposal methods. Alternatively, RDX can contaminate water and soil from spills or leaks at hazardous waste disposal sites. Airborne contamination of RDX occurs when it is disposed of by burning. RDX is degraded both aerobically and anaerobically by microorganisms. Rhodococcous sp. strain DN22 degrades RDX aerobically, with accumulation of 4-Nitro-2,4-diazabutanal, a dead-end product. Compounds in brackets are postulated but have not been isolated ([http://www.ncbi.nlm.nih.gov/pubmed/12620815|Bhushan et al., 2003]). The ring cleavage product 4-nitro-2,4-diazabutanal is mineralized to nitrate and carbon dioxide in Methylobacterium sp. JS178 ([http://www.ncbi.nlm.nih.gov/pubmed/16085803|Fournier et al., 2005]) and Phanerochaete chrysosporium ([http://www.ncbi.nlm.nih.gov/pubmed/14766596|Fournier et al., 2004]).